febuxostat
Type: synthetic organic, approved drug

Targets:
- xanthine dehydrogenase (inhibitor, inhibition; pIC50 7.5; bovine; PMID 23122864)
- xanthine dehydrogenase [XDH] (inhibitor, inhibition; pIC50 8.9; human; PMID 24508129)
- xanthine dehydrogenase (inhibitor, inhibition; pKi 9.9; bovine; PMID 12421831)